Alzheimer’s disease pathway and enriched gene ontology with Down-regulated genes
Analysis of microRNA and Gene Expression Profiles in Alzheimer’s Disease: A Meta-Analysis Approach. Shirin Moradifard, et al. Sci Rep. 2018;8:4767. PMC5859169, F4

Alzheimer’s disease pathway and enriched gene ontology with Down-regulated genes. Among 10 significant pathways of Down-regulated meta-analysis genes, Alzheimer’s disease pathway and enriched gene ontology with other top significant pathways in this study have been visualized in CluGO software (kappa score = 0.4). It demonstrated the genes that are common among Parkinson’s disease, Alzheimer’s disease, and Huntington’s disease; also, the genes that are only involved in Alzheimer’s disease and other significant pathways.

Candidate Homo sapiens genes, from OCR of the figure and alias matching: UNC13A, NAPA, SOD1, DCTN4, POLR2K, SYT1, SLC17A7, VDAC1, SNAP25, DNM3, MAP2K4, SLC25A4, MAPK9, VDAC3, CDC42, NDUFB6, NDUFV2, NDUFB5, UBE2G1, RAC1, NDUFS3, SNCA, GNAL, NDUFA7, CYCS, PPP3CA, NDUFAB1, CALM1, COXFA4, COX7A1, PPP3CB, MTOR, NAE1, RTN3, PPP3R1, MAPK1, SLC17A8, SYT10, COX7B
